3-((3-trifluoromethyl)phenyl)-5-((3-carboxyphenyl)methylene)-2-thioxo-4-thiazolidinone
Rattus norvegicus, Comparative Toxicogenomics Database, MeSH C482900

3-((3-trifluoromethyl)phenyl)-5-((3-carboxyphenyl)methylene)-2-thioxo-4-thiazolidinone results in decreased activity of protein:
- Cftr (PMID 15905414)

Interactions in context:
- 3-((3-trifluoromethyl)phenyl)-5-((3-carboxyphenyl)methylene)-2-thioxo-4-thiazolidinone inhibits the reaction [Enterotoxins results in increased activity of CFTR protein] (PMID 14762788)

Effects on cell and tissue processes:
- 3-((3-trifluoromethyl)phenyl)-5-((3-carboxyphenyl)methylene)-2-thioxo-4-thiazolidinone inhibits the reaction [SCT protein results in increased epithelial fluid transport], in Bile Ducts, Epithelium, Cells, Cultured (PMID 18988797)
- 3-((3-trifluoromethyl)phenyl)-5-((3-carboxyphenyl)methylene)-2-thioxo-4-thiazolidinone inhibits the reaction [bisphenol A results in increased positive regulation of calcium ion import across plasma membrane], in Testis (PMID 29476780)
